The p53 Pathway as a Target in Cancer Therapeutics: Obstacles and Promise
The p53 Pathway as a Target in Cancer Therapeutics: Obstacles and Promise. Anna Mandinova, et al. Sci Transl Med. ;3(64):64rv1-64rv1. PMC3763710, F1

Wild-type p53 is activated by a variety of stressors, including DNA damage, oncogene expression, nutrient starvation, oxidative stress, and depletion of ribonucleotide triphosphates (used in RNA synthesis). (A) Small molecules that target MDM2 and block p53 binding stabilize p53. (B) SJ172550 targets the p53 binding pocket of MDMX, also promoting p53 stabilization. (C) Tenovin-6 inhibits the protein deacetylase activity of SIRT. Acetylation results in the stabilization of p53 and interferes with MDM2-mediated degradation. (D) RITA binds to p53 and interferes with the interaction of MDM2 and p53, activating p53 function. (E) Small molecules designed to bind transcriptionally inert mutant p53 proteins stabilize the core domain, restore the native state, and eventually enable binding to DNA.CREDIT: C. BICKEL/SCIENCE TRANSLATIONAL MEDICINE

Automatic matches of the figure's words to Homo sapiens gene names (unchecked): PRIMA1, SIRT1, MDM2, BAX
Automatic matches of the figure's words to Mus musculus gene names (unchecked): Prima1, Sirt1, Mdm2, Bax
